FREM1: pathway-derived functional interactions
Reactome functional interaction network. Organism: Homo sapiens.

- FREM1 is acted on by [expression control] GATA2.